# POLN
Organism: Homo sapiens
Identifier: Q7Z5Q5
Protein name: DNA polymerase nu

Regulation collected from pathway and interaction resources:
- ATR (Serine/threonine-protein kinase ATR) activates POLN [SPIKE; PMID 21242293]
- AR (Androgen receptor) regulates transcription of POLN [HTRIdb; PMID 20610535]
- FOXP3 (Forkhead box protein P3) regulates transcription of POLN [HTRIdb; PMID 20554955]
- Binding partners, no direction known: FANCD2 [SPIKE; PMID 19995904]; FANCI [SPIKE; PMID 19995904]; HELQ [SPIKE; PMID 19995904]; POLDIP2 [Lit-BM-17, SPIKE; PMID 20554254]

Intercellular roles and location: intracellular